Relations of Homo sapiens HNRNPA0 in PhosphoSitePlus, through Pathway Commons

HNRNPA0 has its phosphorylation controlled by MAPKAPK2 [PMID 17287340, 21983960, 23312004, 23749302, 26602816, 27184836 and 1 more].